Herbicides
Mus musculus, Comparative Toxicogenomics Database, MeSH D006540

Herbicides results in decreased expression of mRNA:
- mt-Atp6, mt-Co1, mt-Cytb, Foxo1, Grin1, mt-Nd1, Prdx1, Prdx2, Prdx3, Prdx4, Prdx5, Prdx6 (PMID 21318024)

Herbicides results in increased expression of mRNA:
- Ppargc1a, Prdx1, Prdx2, Prdx3, Prdx5 (PMID 21318024)
- Abcb4 (PMID 9210621)

Herbicides results in decreased activity of protein:
- Ache, Cat, Gpt (PMID 31991143)

Herbicides results in decreased expression of protein:
- Chat, Chrna7 (PMID 31991143)

Interactions in context:
- [lard co-treated with Cholesterol, Dietary co-treated with Dietary Sucrose co-treated with Fructose co-treated with Glucose co-treated with Herbicides] results in decreased expression of ABCA17 mRNA (PMID 37567420)
- [lard co-treated with Cholesterol, Dietary co-treated with Dietary Sucrose co-treated with Fructose co-treated with Glucose co-treated with Herbicides] results in increased expression of ADAM32 mRNA (PMID 37567420)
- [lard co-treated with Cholesterol, Dietary co-treated with Dietary Sucrose co-treated with Fructose co-treated with Glucose co-treated with Herbicides] results in decreased expression of ADAM7 mRNA (PMID 37567420)
- [lard co-treated with Cholesterol, Dietary co-treated with Dietary Sucrose co-treated with Fructose co-treated with Glucose co-treated with Herbicides] results in increased expression of ADGRG4 mRNA (PMID 37567420)
- [lard co-treated with Cholesterol, Dietary co-treated with Dietary Sucrose co-treated with Fructose co-treated with Glucose co-treated with Herbicides] results in increased expression of AGBL4 mRNA (PMID 37567420)
- [lard co-treated with Cholesterol, Dietary co-treated with Dietary Sucrose co-treated with Fructose co-treated with Glucose co-treated with Herbicides] results in increased expression of AIRN mRNA (PMID 37567420)
- [lard co-treated with Cholesterol, Dietary co-treated with Dietary Sucrose co-treated with Fructose co-treated with Glucose co-treated with Herbicides] results in increased expression of ALDOA mRNA (PMID 37567420)
- [lard co-treated with Cholesterol, Dietary co-treated with Dietary Sucrose co-treated with Fructose co-treated with Glucose co-treated with Herbicides] results in increased expression of APCS mRNA (PMID 37567420)
- [lard co-treated with Cholesterol, Dietary co-treated with Dietary Sucrose co-treated with Fructose co-treated with Glucose co-treated with Herbicides] results in decreased expression of AQP5 mRNA (PMID 37567420)
- [lard co-treated with Cholesterol, Dietary co-treated with Dietary Sucrose co-treated with Fructose co-treated with Glucose co-treated with Herbicides] results in increased expression of AQP8 mRNA (PMID 37567420)
- [lard co-treated with Cholesterol, Dietary co-treated with Dietary Sucrose co-treated with Fructose co-treated with Glucose co-treated with Herbicides] results in increased expression of AREG mRNA (PMID 37567420)
- [lard co-treated with Cholesterol, Dietary co-treated with Dietary Sucrose co-treated with Fructose co-treated with Glucose co-treated with Herbicides] results in increased expression of ARHGAP20OS mRNA (PMID 37567420)
- [lard co-treated with Cholesterol, Dietary co-treated with Dietary Sucrose co-treated with Fructose co-treated with Glucose co-treated with Herbicides] results in increased expression of ARL4AOS mRNA (PMID 37567420)
- [lard co-treated with Cholesterol, Dietary co-treated with Dietary Sucrose co-treated with Fructose co-treated with Glucose co-treated with Herbicides] results in increased expression of ASPN mRNA (PMID 37567420)
- arginyl-2,'6'-dimethyltyrosyl-lysyl-phenylalaninamide promotes the reaction [Herbicides results in decreased expression of ATP6 mRNA] (PMID 21318024)
- [lard co-treated with Cholesterol, Dietary co-treated with Dietary Sucrose co-treated with Fructose co-treated with Glucose co-treated with Herbicides] results in increased expression of B9D1OS mRNA (PMID 37567420)
- [lard co-treated with Cholesterol, Dietary co-treated with Dietary Sucrose co-treated with Fructose co-treated with Glucose co-treated with Herbicides] results in increased expression of BARX2 mRNA (PMID 37567420)
- [lard co-treated with Cholesterol, Dietary co-treated with Dietary Sucrose co-treated with Fructose co-treated with Glucose co-treated with Herbicides] results in increased expression of BCO1 mRNA (PMID 37567420)
- [lard co-treated with Cholesterol, Dietary co-treated with Dietary Sucrose co-treated with Fructose co-treated with Glucose co-treated with Herbicides] results in decreased expression of BEGAIN mRNA (PMID 37567420)
- [lard co-treated with Cholesterol, Dietary co-treated with Dietary Sucrose co-treated with Fructose co-treated with Glucose co-treated with Herbicides] results in decreased expression of C3 mRNA (PMID 37567420)
- [lard co-treated with Cholesterol, Dietary co-treated with Dietary Sucrose co-treated with Fructose co-treated with Glucose co-treated with Herbicides] results in decreased expression of CAR15 mRNA (PMID 37567420)
- [lard co-treated with Cholesterol, Dietary co-treated with Dietary Sucrose co-treated with Fructose co-treated with Glucose co-treated with Herbicides] results in increased expression of CAR3 mRNA (PMID 37567420)
- [lard co-treated with Cholesterol, Dietary co-treated with Dietary Sucrose co-treated with Fructose co-treated with Glucose co-treated with Herbicides] results in decreased expression of CCR6 mRNA (PMID 37567420)
- [lard co-treated with Cholesterol, Dietary co-treated with Dietary Sucrose co-treated with Fructose co-treated with Glucose co-treated with Herbicides] results in decreased expression of CDK1 mRNA (PMID 37567420)
- [lard co-treated with Cholesterol, Dietary co-treated with Dietary Sucrose co-treated with Fructose co-treated with Glucose co-treated with Herbicides] results in decreased expression of CEACAM19 mRNA (PMID 37567420)
- [lard co-treated with Cholesterol, Dietary co-treated with Dietary Sucrose co-treated with Fructose co-treated with Glucose co-treated with Herbicides] results in increased expression of CES2H mRNA (PMID 37567420)
- [lard co-treated with Cholesterol, Dietary co-treated with Dietary Sucrose co-treated with Fructose co-treated with Glucose co-treated with Herbicides] results in decreased expression of CFAP74 mRNA (PMID 37567420)
- [lard co-treated with Cholesterol, Dietary co-treated with Dietary Sucrose co-treated with Fructose co-treated with Glucose co-treated with Herbicides] results in increased expression of CFAP97D1 mRNA (PMID 37567420)
- [lard co-treated with Cholesterol, Dietary co-treated with Dietary Sucrose co-treated with Fructose co-treated with Glucose co-treated with Herbicides] results in decreased expression of CHRDL2 mRNA (PMID 37567420)
- [lard co-treated with Cholesterol, Dietary co-treated with Dietary Sucrose co-treated with Fructose co-treated with Glucose co-treated with Herbicides] results in increased expression of CNTNAP5A mRNA (PMID 37567420)
- arginyl-2,'6'-dimethyltyrosyl-lysyl-phenylalaninamide inhibits the reaction [Herbicides results in decreased expression of COX1 mRNA] (PMID 21318024)
- arginyl-2,'6'-dimethyltyrosyl-lysyl-phenylalaninamide promotes the reaction [Herbicides results in decreased expression of COX1 mRNA] (PMID 21318024)
- [lard co-treated with Cholesterol, Dietary co-treated with Dietary Sucrose co-treated with Fructose co-treated with Glucose co-treated with Herbicides] results in decreased expression of COX6C2 mRNA (PMID 37567420)
- [lard co-treated with Cholesterol, Dietary co-treated with Dietary Sucrose co-treated with Fructose co-treated with Glucose co-treated with Herbicides] results in decreased expression of CRYAA mRNA (PMID 37567420)
- [lard co-treated with Cholesterol, Dietary co-treated with Dietary Sucrose co-treated with Fructose co-treated with Glucose co-treated with Herbicides] results in decreased expression of CYP2C69 mRNA (PMID 37567420)
- [lard co-treated with Cholesterol, Dietary co-treated with Dietary Sucrose co-treated with Fructose co-treated with Glucose co-treated with Herbicides] results in increased expression of CYP2D34 mRNA (PMID 37567420)
- [lard co-treated with Cholesterol, Dietary co-treated with Dietary Sucrose co-treated with Fructose co-treated with Glucose co-treated with Herbicides] results in increased expression of CYP4A12A mRNA (PMID 37567420)
- [lard co-treated with Cholesterol, Dietary co-treated with Dietary Sucrose co-treated with Fructose co-treated with Glucose co-treated with Herbicides] results in increased expression of CYP7B1 mRNA (PMID 37567420)
- [lard co-treated with Cholesterol, Dietary co-treated with Dietary Sucrose co-treated with Fructose co-treated with Glucose co-treated with Herbicides] results in decreased expression of CYSRT1 mRNA (PMID 37567420)
- arginyl-2,'6'-dimethyltyrosyl-lysyl-phenylalaninamide promotes the reaction [Herbicides results in decreased expression of CYTB mRNA] (PMID 21318024)
- [lard co-treated with Cholesterol, Dietary co-treated with Dietary Sucrose co-treated with Fructose co-treated with Glucose co-treated with Herbicides] results in decreased expression of DALIR mRNA (PMID 37567420)
- [lard co-treated with Cholesterol, Dietary co-treated with Dietary Sucrose co-treated with Fructose co-treated with Glucose co-treated with Herbicides] results in increased expression of DEPP1 mRNA (PMID 37567420)
- [lard co-treated with Cholesterol, Dietary co-treated with Dietary Sucrose co-treated with Fructose co-treated with Glucose co-treated with Herbicides] results in decreased expression of DEUP1 mRNA (PMID 37567420)
- [lard co-treated with Cholesterol, Dietary co-treated with Dietary Sucrose co-treated with Fructose co-treated with Glucose co-treated with Herbicides] results in increased expression of DISC1 mRNA (PMID 37567420)
- [lard co-treated with Cholesterol, Dietary co-treated with Dietary Sucrose co-treated with Fructose co-treated with Glucose co-treated with Herbicides] results in increased expression of DLK1 mRNA (PMID 37567420)
- [lard co-treated with Cholesterol, Dietary co-treated with Dietary Sucrose co-treated with Fructose co-treated with Glucose co-treated with Herbicides] results in increased expression of EGR1 mRNA (PMID 37567420)
- [lard co-treated with Cholesterol, Dietary co-treated with Dietary Sucrose co-treated with Fructose co-treated with Glucose co-treated with Herbicides] results in decreased expression of EMC1 mRNA (PMID 37567420)
- [lard co-treated with Cholesterol, Dietary co-treated with Dietary Sucrose co-treated with Fructose co-treated with Glucose co-treated with Herbicides] results in increased expression of FAM178B mRNA (PMID 37567420)
- [lard co-treated with Cholesterol, Dietary co-treated with Dietary Sucrose co-treated with Fructose co-treated with Glucose co-treated with Herbicides] results in decreased expression of FEN1 mRNA (PMID 37567420)
- [lard co-treated with Cholesterol, Dietary co-treated with Dietary Sucrose co-treated with Fructose co-treated with Glucose co-treated with Herbicides] results in increased expression of FOXA3 mRNA (PMID 37567420)
- arginyl-2,'6'-dimethyltyrosyl-lysyl-phenylalaninamide promotes the reaction [Herbicides results in decreased expression of FOXO1 mRNA] (PMID 21318024)
- [lard co-treated with Cholesterol, Dietary co-treated with Dietary Sucrose co-treated with Fructose co-treated with Glucose co-treated with Herbicides] results in increased expression of FSIP1 mRNA (PMID 37567420)
- [lard co-treated with Cholesterol, Dietary co-treated with Dietary Sucrose co-treated with Fructose co-treated with Glucose co-treated with Herbicides] results in increased expression of GCK mRNA (PMID 37567420)
- [lard co-treated with Cholesterol, Dietary co-treated with Dietary Sucrose co-treated with Fructose co-treated with Glucose co-treated with Herbicides] results in decreased expression of GPC5 mRNA (PMID 37567420)
- [lard co-treated with Cholesterol, Dietary co-treated with Dietary Sucrose co-treated with Fructose co-treated with Glucose co-treated with Herbicides] results in decreased expression of GPHA2 mRNA (PMID 37567420)
- arginyl-2,'6'-dimethyltyrosyl-lysyl-phenylalaninamide inhibits the reaction [Herbicides results in decreased expression of GRIN1 mRNA] (PMID 21318024)
- [lard co-treated with Cholesterol, Dietary co-treated with Dietary Sucrose co-treated with Fructose co-treated with Glucose co-treated with Herbicides] results in decreased expression of HC mRNA (PMID 37567420)
- [lard co-treated with Cholesterol, Dietary co-treated with Dietary Sucrose co-treated with Fructose co-treated with Glucose co-treated with Herbicides] results in decreased expression of HIPK4 mRNA (PMID 37567420)
- [lard co-treated with Cholesterol, Dietary co-treated with Dietary Sucrose co-treated with Fructose co-treated with Glucose co-treated with Herbicides] results in decreased expression of HOXA2 mRNA (PMID 37567420)
- [Methoxychlor co-treated with Herbicides] results in increased expression of IFNG protein (PMID 20920556)
- [Parathion co-treated with Herbicides] results in increased expression of IFNG protein (PMID 20920556)
- [lard co-treated with Cholesterol, Dietary co-treated with Dietary Sucrose co-treated with Fructose co-treated with Glucose co-treated with Herbicides] results in increased expression of IGHV1-20 mRNA (PMID 37567420)
- [lard co-treated with Cholesterol, Dietary co-treated with Dietary Sucrose co-treated with Fructose co-treated with Glucose co-treated with Herbicides] results in increased expression of IGHV1-36 mRNA (PMID 37567420)
- [lard co-treated with Cholesterol, Dietary co-treated with Dietary Sucrose co-treated with Fructose co-treated with Glucose co-treated with Herbicides] results in increased expression of IGHV1-64 mRNA (PMID 37567420)
- [lard co-treated with Cholesterol, Dietary co-treated with Dietary Sucrose co-treated with Fructose co-treated with Glucose co-treated with Herbicides] results in increased expression of IGHV3-1 mRNA (PMID 37567420)
- [lard co-treated with Cholesterol, Dietary co-treated with Dietary Sucrose co-treated with Fructose co-treated with Glucose co-treated with Herbicides] results in increased expression of IGKV3-5 mRNA (PMID 37567420)
- [lard co-treated with Cholesterol, Dietary co-treated with Dietary Sucrose co-treated with Fructose co-treated with Glucose co-treated with Herbicides] results in increased expression of IGKV4-63 mRNA (PMID 37567420)
- [lard co-treated with Cholesterol, Dietary co-treated with Dietary Sucrose co-treated with Fructose co-treated with Glucose co-treated with Herbicides] results in increased expression of IGKV4-70 mRNA (PMID 37567420)
- [lard co-treated with Cholesterol, Dietary co-treated with Dietary Sucrose co-treated with Fructose co-treated with Glucose co-treated with Herbicides] results in increased expression of IGLC2 mRNA (PMID 37567420)
- [lard co-treated with Cholesterol, Dietary co-treated with Dietary Sucrose co-treated with Fructose co-treated with Glucose co-treated with Herbicides] results in increased expression of IGLV1 mRNA (PMID 37567420)
- [lard co-treated with Cholesterol, Dietary co-treated with Dietary Sucrose co-treated with Fructose co-treated with Glucose co-treated with Herbicides] results in decreased expression of KCNG3 mRNA (PMID 37567420)
- [lard co-treated with Cholesterol, Dietary co-treated with Dietary Sucrose co-treated with Fructose co-treated with Glucose co-treated with Herbicides] results in increased expression of KCNH1 mRNA (PMID 37567420)
- [lard co-treated with Cholesterol, Dietary co-treated with Dietary Sucrose co-treated with Fructose co-treated with Glucose co-treated with Herbicides] results in increased expression of KIF19B mRNA (PMID 37567420)
- [lard co-treated with Cholesterol, Dietary co-treated with Dietary Sucrose co-treated with Fructose co-treated with Glucose co-treated with Herbicides] results in decreased expression of LMOD3 mRNA (PMID 37567420)
- [lard co-treated with Cholesterol, Dietary co-treated with Dietary Sucrose co-treated with Fructose co-treated with Glucose co-treated with Herbicides] results in decreased expression of MIR7016 mRNA (PMID 37567420)
- [lard co-treated with Cholesterol, Dietary co-treated with Dietary Sucrose co-treated with Fructose co-treated with Glucose co-treated with Herbicides] results in decreased expression of MRO mRNA (PMID 37567420)
- [lard co-treated with Cholesterol, Dietary co-treated with Dietary Sucrose co-treated with Fructose co-treated with Glucose co-treated with Herbicides] results in increased expression of MUC19 mRNA (PMID 37567420)
- [lard co-treated with Cholesterol, Dietary co-treated with Dietary Sucrose co-treated with Fructose co-treated with Glucose co-treated with Herbicides] results in increased expression of NAIP3-PS1 mRNA (PMID 37567420)
- arginyl-2,'6'-dimethyltyrosyl-lysyl-phenylalaninamide inhibits the reaction [Herbicides results in decreased expression of ND1 mRNA] (PMID 21318024)
- [lard co-treated with Cholesterol, Dietary co-treated with Dietary Sucrose co-treated with Fructose co-treated with Glucose co-treated with Herbicides] results in increased expression of NKPD1 mRNA (PMID 37567420)
- [lard co-treated with Cholesterol, Dietary co-treated with Dietary Sucrose co-treated with Fructose co-treated with Glucose co-treated with Herbicides] results in decreased expression of NOG mRNA (PMID 37567420)
- [lard co-treated with Cholesterol, Dietary co-treated with Dietary Sucrose co-treated with Fructose co-treated with Glucose co-treated with Herbicides] results in decreased expression of NRON mRNA (PMID 37567420)
- [lard co-treated with Cholesterol, Dietary co-treated with Dietary Sucrose co-treated with Fructose co-treated with Glucose co-treated with Herbicides] results in increased expression of PCSK9 mRNA (PMID 37567420)
- [lard co-treated with Cholesterol, Dietary co-treated with Dietary Sucrose co-treated with Fructose co-treated with Glucose co-treated with Herbicides] results in increased expression of PHF11 mRNA (PMID 37567420)
- [lard co-treated with Cholesterol, Dietary co-treated with Dietary Sucrose co-treated with Fructose co-treated with Glucose co-treated with Herbicides] results in increased expression of PIN4-PS mRNA (PMID 37567420)
- [lard co-treated with Cholesterol, Dietary co-treated with Dietary Sucrose co-treated with Fructose co-treated with Glucose co-treated with Herbicides] results in increased expression of PLATR7 mRNA (PMID 37567420)
- arginyl-2,'6'-dimethyltyrosyl-lysyl-phenylalaninamide promotes the reaction [Herbicides results in increased expression of PPARGC1A mRNA] (PMID 21318024)
- arginyl-2,'6'-dimethyltyrosyl-lysyl-phenylalaninamide inhibits the reaction [Herbicides results in decreased expression of PRDX1 mRNA] (PMID 21318024)
- arginyl-2,'6'-dimethyltyrosyl-lysyl-phenylalaninamide inhibits the reaction [Herbicides results in decreased expression of PRDX2 mRNA] (PMID 21318024)
- arginyl-2,'6'-dimethyltyrosyl-lysyl-phenylalaninamide inhibits the reaction [Herbicides results in decreased expression of PRDX3 mRNA] (PMID 21318024)
- [arginyl-2,'6'-dimethyltyrosyl-lysyl-phenylalaninamide co-treated with Herbicides] results in increased expression of PRDX4 mRNA (PMID 21318024)
- arginyl-2,'6'-dimethyltyrosyl-lysyl-phenylalaninamide inhibits the reaction [Herbicides results in decreased expression of PRDX4 mRNA] (PMID 21318024)
- [arginyl-2,'6'-dimethyltyrosyl-lysyl-phenylalaninamide co-treated with Herbicides] results in increased expression of PRDX5 mRNA (PMID 21318024)
- arginyl-2,'6'-dimethyltyrosyl-lysyl-phenylalaninamide inhibits the reaction [Herbicides results in decreased expression of PRDX5 mRNA] (PMID 21318024)
- arginyl-2,'6'-dimethyltyrosyl-lysyl-phenylalaninamide inhibits the reaction [Herbicides results in decreased expression of PRDX6 mRNA] (PMID 21318024)
- Herbicides inhibits the reaction [arginyl-2,'6'-dimethyltyrosyl-lysyl-phenylalaninamide results in increased expression of PRDX6 mRNA] (PMID 21318024)
- [lard co-treated with Cholesterol, Dietary co-treated with Dietary Sucrose co-treated with Fructose co-treated with Glucose co-treated with Herbicides] results in decreased expression of PRLR mRNA (PMID 37567420)
- [lard co-treated with Cholesterol, Dietary co-treated with Dietary Sucrose co-treated with Fructose co-treated with Glucose co-treated with Herbicides] results in decreased expression of PRTN3 mRNA (PMID 37567420)
- [lard co-treated with Cholesterol, Dietary co-treated with Dietary Sucrose co-treated with Fructose co-treated with Glucose co-treated with Herbicides] results in decreased expression of PSORS1C2 mRNA (PMID 37567420)
- [lard co-treated with Cholesterol, Dietary co-treated with Dietary Sucrose co-treated with Fructose co-treated with Glucose co-treated with Herbicides] results in increased expression of PTPRH mRNA (PMID 37567420)
- [lard co-treated with Cholesterol, Dietary co-treated with Dietary Sucrose co-treated with Fructose co-treated with Glucose co-treated with Herbicides] results in increased expression of PZP mRNA (PMID 37567420)
- [lard co-treated with Cholesterol, Dietary co-treated with Dietary Sucrose co-treated with Fructose co-treated with Glucose co-treated with Herbicides] results in increased expression of RAB42 mRNA (PMID 37567420)
- [lard co-treated with Cholesterol, Dietary co-treated with Dietary Sucrose co-treated with Fructose co-treated with Glucose co-treated with Herbicides] results in increased expression of RBM3OS mRNA (PMID 37567420)
- [lard co-treated with Cholesterol, Dietary co-treated with Dietary Sucrose co-treated with Fructose co-treated with Glucose co-treated with Herbicides] results in increased expression of RETN mRNA (PMID 37567420)
- [lard co-treated with Cholesterol, Dietary co-treated with Dietary Sucrose co-treated with Fructose co-treated with Glucose co-treated with Herbicides] results in decreased expression of RHD mRNA (PMID 37567420)
- [lard co-treated with Cholesterol, Dietary co-treated with Dietary Sucrose co-treated with Fructose co-treated with Glucose co-treated with Herbicides] results in decreased expression of RPL15-PS6 mRNA (PMID 37567420)
- [lard co-treated with Cholesterol, Dietary co-treated with Dietary Sucrose co-treated with Fructose co-treated with Glucose co-treated with Herbicides] results in decreased expression of S100A14 mRNA (PMID 37567420)
- [lard co-treated with Cholesterol, Dietary co-treated with Dietary Sucrose co-treated with Fructose co-treated with Glucose co-treated with Herbicides] results in decreased expression of SERPINC1 mRNA (PMID 37567420)
- [lard co-treated with Cholesterol, Dietary co-treated with Dietary Sucrose co-treated with Fructose co-treated with Glucose co-treated with Herbicides] results in increased expression of SHC3 mRNA (PMID 37567420)
- [lard co-treated with Cholesterol, Dietary co-treated with Dietary Sucrose co-treated with Fructose co-treated with Glucose co-treated with Herbicides] results in increased expression of SLC17A8 mRNA (PMID 37567420)
- [lard co-treated with Cholesterol, Dietary co-treated with Dietary Sucrose co-treated with Fructose co-treated with Glucose co-treated with Herbicides] results in increased expression of SNORD49A mRNA (PMID 37567420)
- [lard co-treated with Cholesterol, Dietary co-treated with Dietary Sucrose co-treated with Fructose co-treated with Glucose co-treated with Herbicides] results in increased expression of SORCS1 mRNA (PMID 37567420)
- [lard co-treated with Cholesterol, Dietary co-treated with Dietary Sucrose co-treated with Fructose co-treated with Glucose co-treated with Herbicides] results in decreased expression of SP7 mRNA (PMID 37567420)
- [lard co-treated with Cholesterol, Dietary co-treated with Dietary Sucrose co-treated with Fructose co-treated with Glucose co-treated with Herbicides] results in decreased expression of SPATA20 mRNA (PMID 37567420)
- [lard co-treated with Cholesterol, Dietary co-treated with Dietary Sucrose co-treated with Fructose co-treated with Glucose co-treated with Herbicides] results in increased expression of SPMIP7 mRNA (PMID 37567420)
- [lard co-treated with Cholesterol, Dietary co-treated with Dietary Sucrose co-treated with Fructose co-treated with Glucose co-treated with Herbicides] results in increased expression of STUM mRNA (PMID 37567420)
- [lard co-treated with Cholesterol, Dietary co-treated with Dietary Sucrose co-treated with Fructose co-treated with Glucose co-treated with Herbicides] results in decreased expression of SYNDIG1 mRNA (PMID 37567420)
- [lard co-treated with Cholesterol, Dietary co-treated with Dietary Sucrose co-treated with Fructose co-treated with Glucose co-treated with Herbicides] results in increased expression of TEX51 mRNA (PMID 37567420)
- [lard co-treated with Cholesterol, Dietary co-treated with Dietary Sucrose co-treated with Fructose co-treated with Glucose co-treated with Herbicides] results in increased expression of TGM4 mRNA (PMID 37567420)
- [lard co-treated with Cholesterol, Dietary co-treated with Dietary Sucrose co-treated with Fructose co-treated with Glucose co-treated with Herbicides] results in increased expression of THEMIS mRNA (PMID 37567420)
- [lard co-treated with Cholesterol, Dietary co-treated with Dietary Sucrose co-treated with Fructose co-treated with Glucose co-treated with Herbicides] results in increased expression of TMEM45A2 mRNA (PMID 37567420)
- [Methoxychlor co-treated with Herbicides] results in increased expression of TNF protein (PMID 20920556)
- [Parathion co-treated with Herbicides] results in increased expression of TNF protein (PMID 20920556)
- [lard co-treated with Cholesterol, Dietary co-treated with Dietary Sucrose co-treated with Fructose co-treated with Glucose co-treated with Herbicides] results in increased expression of TNFAIP8L3 mRNA (PMID 37567420)
- [lard co-treated with Cholesterol, Dietary co-treated with Dietary Sucrose co-treated with Fructose co-treated with Glucose co-treated with Herbicides] results in decreased expression of TOMM20L mRNA (PMID 37567420)
- [lard co-treated with Cholesterol, Dietary co-treated with Dietary Sucrose co-treated with Fructose co-treated with Glucose co-treated with Herbicides] results in increased expression of TRBV17 mRNA (PMID 37567420)
- [lard co-treated with Cholesterol, Dietary co-treated with Dietary Sucrose co-treated with Fructose co-treated with Glucose co-treated with Herbicides] results in increased expression of TSBP1 mRNA (PMID 37567420)
- [lard co-treated with Cholesterol, Dietary co-treated with Dietary Sucrose co-treated with Fructose co-treated with Glucose co-treated with Herbicides] results in decreased expression of TTC6 mRNA (PMID 37567420)
- [lard co-treated with Cholesterol, Dietary co-treated with Dietary Sucrose co-treated with Fructose co-treated with Glucose co-treated with Herbicides] results in decreased expression of UGT1A10 mRNA (PMID 37567420)
- [lard co-treated with Cholesterol, Dietary co-treated with Dietary Sucrose co-treated with Fructose co-treated with Glucose co-treated with Herbicides] results in increased expression of UNC79 mRNA (PMID 37567420)
- [lard co-treated with Cholesterol, Dietary co-treated with Dietary Sucrose co-treated with Fructose co-treated with Glucose co-treated with Herbicides] results in decreased expression of UNC80 mRNA (PMID 37567420)
- [lard co-treated with Cholesterol, Dietary co-treated with Dietary Sucrose co-treated with Fructose co-treated with Glucose co-treated with Herbicides] results in decreased expression of VCAM1 mRNA (PMID 37567420)
- [lard co-treated with Cholesterol, Dietary co-treated with Dietary Sucrose co-treated with Fructose co-treated with Glucose co-treated with Herbicides] results in decreased expression of ZDHHC19 mRNA (PMID 37567420)
- [lard co-treated with Cholesterol, Dietary co-treated with Dietary Sucrose co-treated with Fructose co-treated with Glucose co-treated with Herbicides] results in decreased expression of ZFP647 mRNA (PMID 37567420)

Effects on cell and tissue processes:
- [Herbicides co-treated with lard co-treated with Cholesterol, Dietary co-treated with Dietary Sucrose co-treated with Fructose co-treated with Glucose] results in decreased cell population proliferation, in Kidney Tubules, Epithelial Cells (PMID 37567420)
- Herbicides results in decreased L-aspartate:2-oxoglutarate aminotransferase activity, in Prefrontal Cortex (PMID 31991143)
- Herbicides results in decreased L-aspartate:2-oxoglutarate aminotransferase activity, in Hippocampus (PMID 31991143)
- [Herbicides co-treated with lard co-treated with Cholesterol, Dietary co-treated with Dietary Sucrose co-treated with Fructose co-treated with Glucose] results in increased macrophage migration, in Kidney (PMID 37567420)
- Herbicides results in increased protein oxidation, in Olfactory Bulb (PMID 31991143)
- Herbicides results in increased protein oxidation, in Corpus Striatum (PMID 31991143)
- Herbicides results in increased protein oxidation, in Cerebral Cortex (PMID 31991143)
- Herbicides results in increased protein oxidation, in Hippocampus (PMID 31991143)
